Exchange and demand reactions in Blattabacterium cuenoti
Subsystem of González-Domenech2012_MetabolicNetwork_iCG238 (BioModels MODEL1110130000), a genome-scale metabolic model of Blattabacterium cuenoti. It holds 47 reactions.

Boundary reactions, extraorganism, leaves the system: Acetate_C2H3O2; L-Alanine_C3H7NO2; L-Arginine_C6H15N4O2; L-Aspartate_C4H6NO4; L-Cysteine_C3H7NO2S; Formate_CH1O2; D-Fructose_C6H12O6; Fumarate_C4H2O4; L-Glutamate_C5H8NO4; D-Glyceraldehyde_C3H6O3; Glycerol_C3H8O3; Glycolate_C2H3O3; L-Histidine_C6H9N3O2; L-Isoleucine_C6H13NO2; L-Leucine_C6H13NO2; L-Lysine_C6H15N2O2; L-Malate_C4H4O5; L-Methionine_C5H11NO2S; Ammonium_H4N; L-Phenylalanine_C9H11NO2; Pyruvate_C3H3O3; L-Serine_C3H7NO3; Succinate_C4H4O4; L-Threonine_C4H9NO3; L-Tryptophan_C11H12N2O2; L-Tyrosine_C9H11NO3; Urea_CH4N2O; L-Valine_C5H11NO2.
Boundary reactions, extraorganism, closed by default: 2-Oxoglutarate.
Boundary reactions, extraorganism, both ways: L-Asparagine_C4H8N2O3; CO2_CO2; (S)-Dihydroorotate_C5H5N2O4; Fe2+_Fe; L-Glutamine_C5H10N2O3; Glycine_C2H5NO2; H2O_H2O; H+_H; potassium_K; Sodium_Na; Nicotinate_C6H4NO2; Phosphate_HO4P; (R)-Pantothenate_C9H16NO5; Porphobilinogen_C10H13N2O4; L-Proline_C5H9NO2; Sulfate_O4S; Thiamin_C12H17N4OS.
Boundary reactions, extraorganism, enters the system: O2_O2.